Tyrosine, Tryptophan, and Phenylalanine Metabolism in Methanosarcina acetivorans C2A
Subsystem of OptFlux repository model iVS941, a genome-scale metabolic model of Methanosarcina acetivorans C2A. It holds 26 reactions and 31 genes.
The model file names no subsystems; reactions are grouped by the subsystem or pathway that their identifiers have in BiGG, VMH, KEGG or MetaCyc, so a group may be only a fragment of its pathway.

reaction | equation | compartment | EC | gene rule | PMID
FBPO: fructose bisphosphate oxidase | D Fructose 1 6 bisphosphate + Nicotinamide adenine dinucleotide -> 4 ketofructose 1 6 bisphosphate + H + Nicotinamide adenine dinucleotide reduced | cytosol | - | - | -
4KFBPP: 4 ketofructose 1 6 bisphosphate phosphatase | 4 ketofructose 1 6 bisphosphate -> 4 5 diketo 6 deoxyfructose 1 phosphate + Phosphate | cytosol | - | - | -
DKFPS: 6 deoxy 5 ketofructose 1 phosphate synthase | 4 5 diketo 6 deoxyfructose 1 phosphate + H + Nicotinamide adenine dinucleotide reduced -> 6 deoxy 5 ketofructose 1 phosphate + Nicotinamide adenine dinucleotide | cytosol | - | - | -
DKFPR: 6 deoxy 5 ketofructose 1 phosphate reductase | 6 deoxy 5 ketofructose 1 phosphate + H + Nicotinamide adenine dinucleotide reduced <-> 6 deoxy 5 ketomannitol 1 phosphate + Nicotinamide adenine dinucleotide | cytosol | - | - | -
DKMPASPL: 6 deoxy 5 ketomannitol 1 phosphate L aspartate semialdehyde ligase | L Aspartate 4 semialdehyde + 6 deoxy 5 ketomannitol 1 phosphate -> 3 7 dideoxy D threo hepto 2 amino 6 ulosonate + Glyceraldehyde 3 phosphate | cytosol | - | MA_RS02300 or MA_RS23960 | -
DOHDUS: 3 7 dideoxy D threo hepto 2 6 diulosonate synthase | 3 7 dideoxy D threo hepto 2 amino 6 ulosonate + H2O + Nicotinamide adenine dinucleotide -> 3 7 dideoxy D threo hepto 2 6 diulosonate + H + Nicotinamide adenine dinucleotide reduced + Ammonium | cytosol | - | MA_RS23965 | -
DHQS2: 3 dehydroquinate synthase | 3 7 dideoxy D threo hepto 2 6 diulosonate -> 3 Dehydroquinate | cytosol | - | MA_RS23965 | -
IOR: indolepyruvate ferredoxin oxidoreductase | Coenzyme A + 2 ferredoxin oxidized 2[4Fe 4S] + Indolepyruvate <-> CO2 + 2 ferredoxin reduced 2[4Fe 4S] + H + S 2 indol 3 yl acetyl CoA | cytosol | - | iorA or iorA or (MA_RS10325 and MA_RS05350) or MA_RS08965 | -
IOR2: indolepyruvate ferredoxin oxidoreductase phenylpyvurate | Coenzyme A + 2 ferredoxin oxidized 2[4Fe 4S] + Phenylpyruvate <-> CO2 + 2 ferredoxin reduced 2[4Fe 4S] + H + Phenylacetyl CoA | cytosol | - | (MA_RS15250 and vorB and MA_RS15260) or iorA or (iorA and MA_RS08965) or (MA_RS10325 and MA_RS05350) or MA_RS08965 | -
IOR3: indolepyruvate ferredoxin oxidoreductase hydroxyphenylpyvurate | 3 4 Hydroxyphenyl pyruvate + Coenzyme A + 2 ferredoxin oxidized 2[4Fe 4S] <-> CO2 + 2 ferredoxin reduced 2[4Fe 4S] + H + 4 Hydroxyphenylacetyl CoA | cytosol | - | iorA or iorA or (MA_RS10325 and MA_RS05350) or MA_RS08965 | -
PHETA1: phenylalanine transaminase | 2 Oxoglutarate + L Phenylalanine <-> L Glutamate + Phenylpyruvate | cytosol | 2.6.1.1, 2.6.1.5, 2.6.1.57 | MA_RS03340 or MA_RS04795 or MA_RS07185 or MA_RS08890 or MA_RS09470 | -
TYRTA: tyrosine transaminase | 2 Oxoglutarate + L Tyrosine <-> 3 4 Hydroxyphenyl pyruvate + L Glutamate | cytosol | 2.6.1.1, 2.6.1.5, 2.6.1.57 | MA_RS03340 or MA_RS04795 or MA_RS07185 or MA_RS08890 or MA_RS09470 | -
SHK3Dr: shikimate dehydrogenase | 3 Dehydroshikimate + H + Nicotinamide adenine dinucleotide phosphate reduced <-> Nicotinamide adenine dinucleotide phosphate + Shikimate | cytosol | 1.1.1.25, 1.1.1.282 | MA_RS23975 | -
SHKK: shikimate kinase | ATP + Shikimate -> ADP + H + Shikimate 5 phosphate | cytosol | 2.7.1.71 | MA_RS07150 or MA_RS16895 | -
PSCVT: 3 phosphoshikimate 1 carboxyvinyltransferase | Phosphoenolpyruvate + Shikimate 5 phosphate <-> 5 O 1 Carboxyvinyl 3 phosphoshikimate + Phosphate | cytosol | 2.5.1.19 | aroA | -
CHORS: chorismate synthase | 5 O 1 Carboxyvinyl 3 phosphoshikimate -> chorismate + Phosphate | cytosol | 4.2.3.5 | aroC | -
ANS: anthranilate synthase | chorismate + L Glutamine -> Anthranilate + L Glutamate + H + Pyruvate | cytosol | 4.1.3.27 | trpE and MA_RS15660 | -
ANPRT: anthranilate phosphoribosyltransferase | Anthranilate + 5 Phospho alpha D ribose 1 diphosphate -> Diphosphate + N 5 Phospho D ribosyl anthranilate | cytosol | 2.4.2.18 | trpD | -
PRAIi: phosphoribosylanthranilate isomerase irreversible | N 5 Phospho D ribosyl anthranilate -> 1 2 Carboxyphenylamino 1 deoxy D ribulose 5 phosphate | cytosol | 5.3.1.24 | MA_RS15670 | -
IGPS: indole 3 glycerol phosphate synthase | 1 2 Carboxyphenylamino 1 deoxy D ribulose 5 phosphate + H -> C 3 Indolyl glycerol 3 phosphate + CO2 + H2O | cytosol | 4.1.1.48 | MA_RS15690 | -
TRPS1: tryptophan synthase indoleglycerol phosphate | C 3 Indolyl glycerol 3 phosphate + L Serine -> Glyceraldehyde 3 phosphate + H2O + L Tryptophan | cytosol | 4.2.1.20 | (trpA and trpB) or MA_RS16705 | -
TRPS3: tryptophan synthase indoleglycerol phosphate | C 3 Indolyl glycerol 3 phosphate -> Glyceraldehyde 3 phosphate + Indole | cytosol | 4.1.2.8, 4.2.1.20 | trpA | -
TRPS2: tryptophan synthase indole | Indole + L Serine -> H2O + L Tryptophan | cytosol | 4.2.1.122, 4.2.1.20 | trpB or MA_RS16705 | -
CHORM: chorismate mutase | chorismate -> Prephenate | cytosol | 5.4.99.5 | pheA or MA_RS07145 | -
PPND: prephenate dehydrogenase | Nicotinamide adenine dinucleotide + Prephenate -> 3 4 Hydroxyphenyl pyruvate + CO2 + Nicotinamide adenine dinucleotide reduced | cytosol | 1.3.1.12 | MA_RS23980 | -
PPNDH: prephenate dehydratase | H + Prephenate -> CO2 + H2O + Phenylpyruvate | cytosol | 4.2.1.51, 4.2.1.91 | pheA | -